Virulence regulation of and interactions between the two AHL quorum-sensing systems in P
The Multiple Signaling Systems Regulating Virulence in Pseudomonas aeruginosa. Pol Nadal Jimenez, et al. Microbiol Mol Biol Rev. 2012 Mar;76(1):46-65. PMC3294424, F1

Virulence regulation of and interactions between the two AHL quorum-sensing systems in P. aeruginosa. After a threshold concentration of 3-oxo-C12-HSL is produced, the 3-oxo-C12-HSL–LasR complex binds the promoter regions of multiple genes, activating or repressing their transcription. Among the genes upregulated by this complex are lasI, which enhances the production of 3-oxo-C12-HSL (autoinduction effect), and rhlR, which increases the production of the rhl response regulator RhlR, activating the second AHL pathway at an earlier stage. Virulence factors regulated by each respective receptor-ligand complex are detailed on the left.
